Pathway figure: Antiviral immune response by African swine fever virus (ASFV)
Paper: Regulation of antiviral immune response by African swine fever virus (ASFV). Xiaojie Zheng, et al. Virol Sin. 2022 Apr;37(2):157-167. PMC9170969, F3
Candidate Homo sapiens genes, from OCR of the figure and alias matching: ATF6, ATF4, EIF2A, BCL2, TRADD, TRAF2, CYLD, BID, BAX

Caption: Modulating apoptosis by African swine fever virus (ASFV). ASFV proteins are shown in red ellipses. pA224L, an IAPs homolog protein, interacts with activated caspase-3 to inhibit apoptosis and elevates NF-κB activity to increase anti-apoptotic gene expressions of cFLIP, cIAP2 and c-rel. pA179L, a Bcl-2 homolog, interacts with a series of BH3-only proteins and prevents apoptosis. pDP71L interacts with eIF2α and then dephosphorylates eIF2α by recruiting PP1α, thus suppressing eIF2α-ATF4-CHOP apoptotic pathway. pEP153R reduces the transactivating activity of the cellular protein p53 and then inhibits apoptosis related gene expressions. pE183L (p54) induces apoptosis via possibly pro-apoptotic factor Bim translocation to mitochondria. pE199L competes with Bak for anti-apoptotic factor Bcl-XL to activate pro-apoptotic factor Bak, and promotes another pro-apoptotic factor Bax translocation to mitochondria, thus inducing mitochondrial dependent apoptosis.
